Organism: Homo sapiens
Source: PhosphoSitePlus regulatory sites

Modified sites with a known effect (1):
- S436 phosphorylation: LPPIRTQsLPPITLG | function: molecular association, regulation | protein binding: 14-3-3 beta (induced) | PMID 31620119

Protein: ANKRD55 (ankyrin repeat domain 55)
Protein type: Unknown function
UniProt: Q3KP44
